Regulator: RPP30
Type: protein
Organism: Homo sapiens
Identifier: P78346
Protein name: Ribonuclease P protein subunit p30

Targets:
RPP30 is a component of Nucleolar ribonuclease P complex (complex). PMID 30454648
RPP30 is a component of Ribonuclease MRP complex (complex). PMID 40413743